SBML model, repository biomodels-net/path2models: NOD-like receptor signaling pathway

Organism: Homo sapiens
Annotated as: KEGG hsa04621

Model of “NOD-like receptor signaling pathway” in “Homo sapiens (human)”
Specific families of pattern recognition receptors are responsible for detecting various pathogens and generating innate immune responses. The intracellular NOD-like receptor (NLR) family contains more than 20 members in mammals and plays a pivotal role in the recognition of intracellular ligands. NOD1 and NOD2, two prototypic NLRs, sense the cytosolic presence of the bacterial peptidoglycan fragments that escaped from endosomal compartments, driving the activation of NF-{kappa}B and MAPK, cytokine production and apoptosis. On the other hand, a different set of NLRs induces caspase-1 activation through the assembly of multiprotein complexes called inflammasomes. These NLRs include NALP1, NALP3 and Ipaf. The inflammasomes are critical for generating mature proinflammatory cytokines in concert with Toll-like receptor signaling pathway.
Original Entry
KGML comment: “Creation date: Mar 8, 2011 10:28:16 +0900 (GMT+09:00)”
KGML version was: 0.71

Compartments: NOD-like receptor signaling pathway (size 1)

Species
- NOD1: symbol qual_NOD1; KEGG hsa:10392; GeneID 10392; OMIM:605980; Ensembl ENSG00000106100; UniProt Q9Y239 NOD1; hgnc HGNC:16390. Original Kegg Entry Description for “NOD1, CARD4, CLR7.1, NLRC1”: nucleotide-binding oligomerization domain containing 1
- NOD2: symbol qual_NOD2; KEGG hsa:64127; GeneID 64127; OMIM:605956; Ensembl ENSG00000167207; UniProt Q9HC29 NOD2; hgnc HGNC:5331. Original Kegg Entry Description for “NOD2, ACUG, BLAU, CARD15, CD, CLR16.3, IBD1, NLRC2, NOD2B, PSORAS1”: nucleotide-binding oligomerization domain containing 2
- RIPK2: symbol qual_RIPK2; KEGG hsa:8767; GeneID 8767; OMIM:603455; Ensembl ENSG00000104312; UniProt O43353 RIPK2; hgnc HGNC:10020; EC 2.7.11.1. Original Kegg Entry Description for “RIPK2, CARD3, CARDIAK, CCK, GIG30, RICK, RIP2”: receptor-interacting serine-threonine kinase 2
- IKBKG: symbol qual_IKBKG; KEGG hsa:8517; GeneID 8517; OMIM:300248; Ensembl ENSG00000073009; UniProt Q9Y6K9 IKBKG; hgnc HGNC:5961. Original Kegg Entry Description for “IKBKG, AMCBX1, FIP-3, FIP3, Fip3p, IKK-gamma, IP, IP1, IP2, IPD2, NEMO”: inhibitor of kappa light polypeptide gene enhancer in B-cells, kinase gamma
- NFKBI: symbol qual_NFKBI; KEGG hsa:4792; KEGG hsa:4793; GeneID 4792; GeneID 4793; OMIM:164008; OMIM:604495; Ensembl ENSG00000100906; Ensembl ENSG00000104825. Original Kegg Entry Description for “NFKBIA, IKBA, MAD-3, NFKBI”: nuclear factor of kappa light polypeptide gene enhancer in B-cells inhibitor, alpha Description for “NFKBIB, IKBB, TRIP9”: nuclear factor of kappa light polypeptide gene enhancer in B-cells inhibitor, beta
- RELA: symbol qual_RELA; KEGG hsa:4790; KEGG hsa:5970; GeneID 4790; GeneID 5970; OMIM:164011; OMIM:164014; Ensembl ENSG00000109320; Ensembl ENSG00000173039. Original Kegg Entry Description for “NFKB1, DKFZp686C01211, EBP-1, KBF1, MGC54151, NF-kappa-B, NF-kappaB, NFKB-p105, NFKB-p50, NFkappaB, p105, p50”: nuclear factor of kappa light polypeptide gene enhancer in B-cells 1 Description for “RELA, MGC131774, NFKB3, p65”: v-rel reticuloendotheliosis viral oncogene homolog A (avian)
- CHUK: symbol qual_CHUK; KEGG hsa:1147; GeneID 1147; OMIM:600664; Ensembl ENSG00000213341; UniProt O15111 CHUK; hgnc HGNC:1974; EC 2.7.11.10. Original Kegg Entry Description for “CHUK, IKBKA, IKK-alpha, IKK1, IKKA, NFKBIKA, TCF16”: conserved helix-loop-helix ubiquitous kinase
- IKBKB: symbol qual_IKBKB; KEGG hsa:3551; GeneID 3551; OMIM:603258; Ensembl ENSG00000104365; UniProt O14920 IKBKB; UniProt B4E0U4 IKBKB; hgnc HGNC:5960; EC 2.7.11.10. Original Kegg Entry Description for “IKBKB, FLJ33771, FLJ36218, FLJ38368, FLJ40509, IKK-beta, IKK2, IKKB, MGC131801, NFKBIKB”: inhibitor of kappa light polypeptide gene enhancer in B-cells, kinase beta (EC:2.7.11.10)
- MAP3K7: symbol qual_MAP3K7; KEGG hsa:6885; GeneID 6885; OMIM:602614; Ensembl ENSG00000135341; UniProt O43318 MAP3K7; hgnc HGNC:6859; EC 2.7.11.25. Original Kegg Entry Description for “MAP3K7, MEKK7, TAK1, TGF1a”: mitogen-activated protein kinase kinase kinase 7 (EC:2.7.11.25)
- TAB1: symbol qual_TAB1; KEGG hsa:10454; GeneID 10454; OMIM:602615; Ensembl ENSG00000100324; UniProt Q15750 TAB1; UniProt A8K6K3; hgnc HGNC:18157. Original Kegg Entry Description for “TAB1, 3'-Tab1, MAP3K7IP1, MGC57664”: TGF-beta activated kinase 1/MAP3K7 binding protein 1
- TAB: symbol qual_TAB; KEGG hsa:23118; KEGG hsa:257397; GeneID 23118; GeneID 257397; OMIM:605101; OMIM:300480; Ensembl ENSG00000055208; Ensembl ENSG00000157625. Original Kegg Entry Description for “TAB2, CHTD2, FLJ21885, KIAA0733, MAP3K7IP2”: TGF-beta activated kinase 1/MAP3K7 binding protein 2 Description for “TAB3, MAP3K7IP3, MGC45404, NAP1”: TGF-beta activated kinase 1/MAP3K7 binding protein 3
- IL8: symbol qual_IL8; KEGG hsa:3576; GeneID 3576; OMIM:146930; Ensembl ENSG00000169429; UniProt P10145 CXCL8; hgnc HGNC:6025. Original Kegg Entry Description for “IL8, CXCL8, GCP-1, GCP1, LECT, LUCT, LYNAP, MDNCF, MONAP, NAF, NAP-1, NAP1”: interleukin 8
- CXCL1: symbol qual_CXCL1; KEGG hsa:2919; GeneID 2919; OMIM:155730; Ensembl ENSG00000163739; UniProt P09341 CXCL1; hgnc HGNC:4602. Original Kegg Entry Description for “CXCL1, FSP, GRO1, GROa, MGSA, MGSA-a, NAP-3, SCYB1”: chemokine (C-X-C motif) ligand 1 (melanoma growth stimulating activity, alpha)
- CXCL2: symbol qual_CXCL2; KEGG hsa:2920; GeneID 2920; OMIM:139110; Ensembl ENSG00000081041; UniProt P19875 CXCL2; hgnc HGNC:4603. Original Kegg Entry Description for “CXCL2, CINC-2a, GRO2, GROb, MGSA-b, MIP-2a, MIP2, MIP2A, SCYB2”: chemokine (C-X-C motif) ligand 2
- CCL2: symbol qual_CCL2; KEGG hsa:6347; GeneID 6347; OMIM:158105; Ensembl ENSG00000108691; UniProt P13500 CCL2; hgnc HGNC:10618. Original Kegg Entry Description for “CCL2, GDCF-2, HC11, HSMCR30, MCAF, MCP-1, MCP1, MGC9434, SCYA2, SMC-CF”: chemokine (C-C motif) ligand 2
- CCL5: symbol qual_CCL5; KEGG hsa:6352; GeneID 6352; OMIM:187011; Ensembl ENSG00000161570; UniProt P13501 CCL5; UniProt D0EI67; hgnc HGNC:10632. Original Kegg Entry Description for “CCL5, D17S136E, MGC17164, RANTES, SCYA5, SISd, TCP228”: chemokine (C-C motif) ligand 5
- TNF: symbol qual_TNF; KEGG hsa:7124; GeneID 7124; OMIM:191160; Ensembl ENSG00000232810; UniProt P01375 TNF; UniProt C1K3N5; UniProt Q5STB3; hgnc HGNC:11892. Original Kegg Entry Description for “TNF, DIF, TNF-alpha, TNFA, TNFSF2”: tumor necrosis factor
- CARD9: symbol qual_CARD9; KEGG hsa:64170; GeneID 64170; OMIM:607212; Ensembl ENSG00000187796; UniProt Q9H257 CARD9; UniProt Q5SXM5 CARD9; hgnc HGNC:16391. Original Kegg Entry Description for “CARD9, CANDF2, hCARD9”: caspase recruitment domain family, member 9
- XIAP: symbol qual_XIAP; KEGG hsa:329; KEGG hsa:330; KEGG hsa:331; GeneID 329; GeneID 330; GeneID 331; OMIM:601712; OMIM:601721. Original Kegg Entry Description for “BIRC2, API1, HIAP2, Hiap-2, MIHB, RNF48, c-IAP1, cIAP1”: baculoviral IAP repeat containing 2 Description for “BIRC3, AIP1, API2, CIAP2, HAIP1, HIAP1, MALT2, MIHC, RNF49, c-IAP2”: baculoviral IAP repeat containing 3 Description for “XIAP, API3, BIRC4, FLJ26913, IAP-3, ILP1, MIHA, XLP2, hIAP-3, hIAP3”: X-linked inhibitor of apoptosis
- NLRP1: symbol qual_NLRP1; KEGG hsa:22861; GeneID 22861; OMIM:606636; Ensembl ENSG00000091592; UniProt Q9C000 NLRP1; UniProt E9PE50 NLRP1; UniProt Q9H5Z7 NLRP1; hgnc HGNC:14374. Original Kegg Entry Description for “NLRP1, CARD7, CLR17.1, DEFCAP, DEFCAP-L/S, DKFZp586O1822, KIAA0926, NAC, NALP1, PP1044, SLEV1, VAMAS1”: NLR family, pyrin domain containing 1
- NLRP3: symbol qual_NLRP3; KEGG hsa:114548; GeneID 114548; OMIM:606416; Ensembl ENSG00000162711; UniProt Q96P20 NLRP3; UniProt B2RC97 NLRP3; hgnc HGNC:16400. Original Kegg Entry Description for “NLRP3, AGTAVPRL, AII, AVP, C1orf7, CIAS1, CLR1.1, FCAS, FCU, FLJ95925, MWS, NALP3, PYPAF1”: NLR family, pyrin domain containing 3
- PYCARD: symbol qual_PYCARD; KEGG hsa:29108; GeneID 29108; OMIM:606838; Ensembl ENSG00000103490; UniProt Q9ULZ3 PYCARD; hgnc HGNC:16608. Original Kegg Entry Description for “PYCARD, ASC, CARD5, MGC10332, TMS, TMS-1, TMS1”: PYD and CARD domain containing
- CASP1: symbol qual_CASP1; KEGG hsa:834; GeneID 834; OMIM:147678; Ensembl ENSG00000137752; UniProt P29466 CASP1; hgnc HGNC:1499; EC 3.4.22.36. Original Kegg Entry Description for “CASP1, ICE, IL1BC, P45”: caspase 1, apoptosis-related cysteine peptidase (interleukin 1, beta, convertase) (EC:3.4.22.36)
- IL1B: symbol qual_IL1B; KEGG hsa:3553; GeneID 3553; OMIM:147720; Ensembl ENSG00000125538; UniProt P01584 IL1B; hgnc HGNC:5992. Original Kegg Entry Description for “IL1B, IL-1, IL1-BETA, IL1F2”: interleukin 1, beta
- IL18: symbol qual_IL18; KEGG hsa:3606; GeneID 3606; OMIM:600953; Ensembl ENSG00000150782; UniProt Q14116 IL18; UniProt Q6WWJ7 IL18; hgnc HGNC:5986. Original Kegg Entry Description for “IL18, IGIF, IL-18, IL-1g, IL1F4, MGC12320”: interleukin 18 (interferon-gamma-inducing factor)
- Ubiquitin mediated proteolysis: symbol qual_Ubiquitin_mediated_proteolysis; KEGG hsa04120; GO:0016567. Original Kegg Entry Ubiquitin mediated proteolysis - Homo sapiens (human)
- TRIP6: symbol qual_TRIP6; KEGG hsa:7205; GeneID 7205; OMIM:602933; Ensembl ENSG00000087077; UniProt Q15654 TRIP6; hgnc HGNC:12311. Original Kegg Entry Description for “TRIP6, MGC10556, MGC10558, MGC29959, MGC3837, MGC4423, OIP-1, OIP1, TRIP-6, TRIP6i2, ZRP-1”: thyroid hormone receptor interactor 6
- CASP8: symbol qual_CASP8; KEGG hsa:841; GeneID 841; OMIM:601763; Ensembl ENSG00000064012; UniProt Q14790 CASP8; hgnc HGNC:1509; EC 3.4.22.61. Original Kegg Entry Description for “CASP8, ALPS2B, CAP4, Casp-8, FLICE, FLJ17672, MACH, MCH5, MGC78473”: caspase 8, apoptosis-related cysteine peptidase
- CASP5: symbol qual_CASP5; KEGG hsa:838; GeneID 838; OMIM:602665; Ensembl ENSG00000137757; UniProt P51878 CASP5; hgnc HGNC:1506; EC 3.4.22.58. Original Kegg Entry Description for “CASP5, ICE(rel)III, ICEREL-III, ICH-3, MGC141966”: caspase 5, apoptosis-related cysteine peptidase (EC:3.4.22.58)
- CARD8: symbol qual_CARD8; KEGG hsa:22900; GeneID 22900; OMIM:609051; Ensembl ENSG00000105483; UniProt Q9Y2G2 CARD8; UniProt B5KVR6 CARD8; UniProt E9PEM7 CARD8; UniProt B7Z4A2 CARD8. Original Kegg Entry Description for “CARD8, CARDINAL, DACAR, DAKAR, DKFZp779L0366, FLJ18119, FLJ18121, KIAA0955, MGC57162, NDPP, NDPP1, TUCAN”: caspase recruitment domain family, member 8
- NLRC4: symbol qual_NLRC4; KEGG hsa:58484; GeneID 58484; OMIM:606831; Ensembl ENSG00000091106; UniProt Q9NPP4 NLRC4; UniProt B3KTF0 NLRC4; hgnc HGNC:16412. Original Kegg Entry Description for “NLRC4, CARD12, CLAN, CLAN1, CLANA, CLANB, CLANC, CLAND, CLR2.1, IPAF”: NLR family, CARD domain containing 4
- SUGT1: symbol qual_SUGT1; KEGG hsa:10910; GeneID 10910; OMIM:604098; Ensembl ENSG00000165416; UniProt Q9Y2Z0 SUGT1; hgnc HGNC:16987. Original Kegg Entry Description for “SUGT1, SGT1”: SGT1, suppressor of G2 allele of SKP1 (S. cerevisiae)
- HSP90: symbol qual_HSP90; KEGG hsa:3320; KEGG hsa:3326; KEGG hsa:7184; GeneID 3320; GeneID 3326; GeneID 7184; OMIM:140571; OMIM:140572. Original Kegg Entry Description for “HSP90AA1, FLJ31884, HSP86, HSP89A, HSP90A, HSP90N, HSPC1, HSPCA, HSPCAL1, HSPCAL4, HSPN, Hsp89, Hsp90, LAP2”: heat shock protein 90kDa alpha (cytosolic), class A member 1 Description for “HSP90AB1, D6S182, FLJ26984, HSP90-BETA, HSP90B, HSPC2, HSPCB”: heat shock protein 90kDa alpha (cytosolic), class B member 1 Description for “HSP90B1, ECGP, GP96, GRP94, TRA1”: heat shock protein 90kDa beta (Grp94), member 1
- ERBB2IP: symbol qual_ERBB2IP; KEGG hsa:55914; GeneID 55914; OMIM:606944; Ensembl ENSG00000112851; UniProt Q96RT1 ERBIN; hgnc HGNC:15842. Original Kegg Entry Description for “ERBB2IP, ERBIN, LAP2”: erbb2 interacting protein
- IL6: symbol qual_IL6; KEGG hsa:3569; GeneID 3569; OMIM:147620; Ensembl ENSG00000136244; UniProt P05231 IL6; UniProt B4DVM1; UniProt Q75MH2; hgnc HGNC:6018. Original Kegg Entry Description for “IL6, BSF2, HGF, HSF, IFNB2, IL-6”: interleukin 6 (interferon, beta 2)
- MAPK: symbol qual_MAPK; KEGG hsa:5599; KEGG hsa:5601; KEGG hsa:5602; GeneID 5599; GeneID 5601; GeneID 5602; OMIM:601158; OMIM:602896. Original Kegg Entry Description for “MAPK8, JNK, JNK1, JNK1A2, JNK21B1/2, PRKM8, SAPK1”: mitogen-activated protein kinase 8 Description for “MAPK9, JNK-55, JNK2, JNK2A, JNK2ALPHA, JNK2B, JNK2BETA, PRKM9, SAPK, p54a, p54aSAPK”: mitogen-activated protein kinase 9 (EC:2.7.11.24) Description for “MAPK10, FLJ12099, FLJ33785, JNK3, JNK3A, MGC50974, PRKM10, p493F12, p54bSAPK”: mitogen-activated protein kinase 10 (EC:2.7.11.24)
- MAPK: symbol qual_MAPK_1; KEGG hsa:5594; KEGG hsa:5595; GeneID 5594; GeneID 5595; OMIM:176948; OMIM:601795; Ensembl ENSG00000100030; Ensembl ENSG00000102882. Original Kegg Entry Description for “MAPK1, ERK, ERK2, ERT1, MAPK2, P42MAPK, PRKM1, PRKM2, p38, p40, p41, p41mapk”: mitogen-activated protein kinase 1 Description for “MAPK3, ERK-1, ERK1, ERT2, HS44KDAP, HUMKER1A, MGC20180, P44ERK1, P44MAPK, PRKM3, p44-ERK1, p44-MAPK”: mitogen-activated protein kinase 3
- MAPK1: symbol qual_MAPK1; KEGG hsa:1432; KEGG hsa:5600; KEGG hsa:5603; KEGG hsa:6300; GeneID 1432; GeneID 5600; GeneID 5603; GeneID 6300. Original Kegg Entry Description for “MAPK14, CSBP, CSBP1, CSBP2, CSPB1, EXIP, Mxi2, PRKM14, PRKM15, RK, SAPK2A, p38, p38ALPHA”: mitogen-activated protein kinase 14 (EC:2.7.11.24) Description for “MAPK11, P38B, P38BETA2, PRKM11, SAPK2, SAPK2B, p38-2, p38Beta”: mitogen-activated protein kinase 11 (EC:2.7.11.24) Description for “MAPK13, MGC99536, PRKM13, SAPK4, p38delta”: mitogen-activated protein kinase 13 (EC:2.7.11.24) Description for “MAPK12, ERK3, ERK6, P38GAMMA, PRKM12, SAPK-3, SAPK3”: mitogen-activated protein kinase 12
- CARD6: symbol qual_CARD6; KEGG hsa:84674; GeneID 84674; OMIM:609986; Ensembl ENSG00000132357; UniProt Q9BX69 CARD6; hgnc HGNC:16394. Original Kegg Entry Description for “CARD6, CINCIN1”: caspase recruitment domain family, member 6
- Peptidoglycan biosynthesis: symbol qual_Peptidoglycan_biosynthesis; KEGG map00550. Original Kegg Entry Peptidoglycan biosynthesis
- Flagellar assembly: symbol qual_Flagellar_assembly; KEGG map02040. Original Kegg Entry Flagellar assembly
- MAPK signaling pathway: symbol qual_MAPK_signaling_pathway; KEGG hsa04010. Original Kegg Entry MAPK signaling pathway - Homo sapiens (human)
- TNFAIP3: symbol qual_TNFAIP3; KEGG hsa:7128; GeneID 7128; OMIM:191163; Ensembl ENSG00000118503; UniProt P21580 TNFAIP3; hgnc HGNC:11896; EC 3.-.-.-. Original Kegg Entry Description for “TNFAIP3, A20, MGC104522, MGC138687, MGC138688, OTUD7C, TNFA1P2”: tumor necrosis factor, alpha-induced protein 3
- Apoptosis: symbol qual_Apoptosis; KEGG hsa04210; GO:0006915. Original Kegg Entry Apoptosis - Homo sapiens (human)
- Toll-like receptor signaling pathway: symbol qual_Tolllike_receptor_signaling_pathway; KEGG hsa04620. Original Kegg Entry Toll-like receptor signaling pathway - Homo sapiens (human)
- NAIP: symbol qual_NAIP; KEGG hsa:100510692; KEGG hsa:4671; GeneID 4671; OMIM:600355; Ensembl ENSG00000249437; UniProt Q13075 NAIP; UniProt Q8TDZ4 NAIP; UniProt E9PHD1 NAIP. Original Kegg Entry Description for “NAIP, BIRC1, FLJ18088, FLJ42520, FLJ58811, NLRB1, psiNAIP”: NLR family, apoptosis inhibitory protein
- CARD18: symbol qual_CARD18; KEGG hsa:59082; GeneID 59082; OMIM:605354; Ensembl ENSG00000255501; UniProt P57730 CARD18; hgnc HGNC:28861. Original Kegg Entry Description for “CARD18, ICEBERG, UNQ5804, pseudo-ICE”: caspase recruitment domain family, member 18
- PYDC1: symbol qual_PYDC1; KEGG hsa:260434; GeneID 260434; Ensembl ENSG00000169900; UniProt Q8WXC3 PYDC1; hgnc HGNC:30261. Original Kegg Entry Description for “PYDC1, ASC2, POP1, PYC1”: PYD (pyrin domain) containing 1
- MEFV: symbol qual_MEFV; KEGG hsa:4210; GeneID 4210; OMIM:608107; Ensembl ENSG00000103313; UniProt O15553 MEFV; UniProt D2DTW2; hgnc HGNC:6998. Original Kegg Entry Description for “MEFV, FMF, MEF, MGC126560, MGC126586, TRIM20”: Mediterranean fever
- PSTPIP1: symbol qual_PSTPIP1; KEGG hsa:9051; GeneID 9051; OMIM:606347; Ensembl ENSG00000140368; UniProt O43586 PSTPIP1; hgnc HGNC:9580. Original Kegg Entry Description for “PSTPIP1, CD2BP1, CD2BP1L, CD2BP1S, H-PIP, PAPAS, PSTPIP”: proline-serine-threonine phosphatase interacting protein 1
- TRAF6: symbol qual_TRAF6; KEGG hsa:7189; GeneID 7189; OMIM:602355; Ensembl ENSG00000175104; UniProt Q9Y4K3 TRAF6; hgnc HGNC:12036. Original Kegg Entry Description for “TRAF6, MGC:3310, RNF85”: TNF receptor-associated factor 6
- Bacterial secretion system: symbol qual_Bacterial_secretion_system; KEGG map03070. Original Kegg Entry Bacterial secretion system
- Defensin beta-2: symbol qual_Defensin_beta2; KEGG C16060. Original Kegg Entry Defensin beta-2
- undefined: symbol qual_undefined; KEGG hsa:8517; KEGG hsa:1147; KEGG hsa:3551. Original Kegg Entry This species is a group, consisting of 3 components: IKBKG CHUK IKBKB

Logical rules
- RIPK2: 
   inputs: NOD1 (activates)
- RIPK2: 
   inputs: NOD2 (activates)
- TRAF6: 
   inputs: RIPK2 (activates)
- undefined: 
   inputs: TRAF6 (activates)
- RELA: 
   inputs: NFKBI (regulates)
- undefined: 
   inputs: RIPK2 (activates)
- undefined: 
   inputs: undefined (activates)
- MAPK (qual_MAPK_1): 
   inputs: undefined (activates)
- MAPK (qual_MAPK): 
   inputs: undefined (activates)
- MAPK1: 
   inputs: undefined (activates)
- MAPK (qual_MAPK): 
   inputs: CARD9 (activates)
- MAPK1: 
   inputs: CARD9 (activates)
- CASP8: 
   inputs: RIPK2 (activates)
- TRIP6: 
   inputs: NOD1 (regulates)
- RIPK2: 
   inputs: TRIP6 (regulates)
- CARD9: 
   inputs: RIPK2 (regulates)
- NOD1: 
   inputs: SUGT1 (activates)
- RIPK2: 
   inputs: CARD6 (activates)
- RIPK2: 
   inputs: XIAP (activates)
- RIPK2: 
   inputs: TNFAIP3 (inhibits)
- NOD2: 
   inputs: ERBB2IP (inhibits)
- PYCARD: 
   inputs: NLRP1 (regulates)
- CASP1: 
   inputs: PYCARD (activates)
- CASP5: 
   inputs: PYCARD (activates)
- CASP5: 
   inputs: NLRP1 (regulates)
- PYCARD: 
   inputs: NLRP3 (regulates)
- CASP1: 
   inputs: PYCARD (regulates)
- CARD8: 
   inputs: NLRP3 (regulates)
- CASP1: 
   inputs: CARD8 (regulates)
- PYCARD: 
   inputs: PYDC1 (inhibits)
- PYCARD: 
   inputs: MEFV (inhibits)
- PSTPIP1: 
   inputs: MEFV (regulates)
- NLRP3: 
   inputs: SUGT1 (activates)
- HSP90: 
   inputs: SUGT1 (regulates)
- NLRP3: 
   inputs: HSP90 (regulates)
- PYCARD: 
   inputs: NLRC4 (regulates)
- CASP1: 
   inputs: PYCARD (regulates)
- PYCARD: 
   inputs: CARD18 (inhibits)
- CASP1: 
   inputs: undefined (regulates)
- NFKBI: 
   inputs: undefined (regulates)